Todralazine hydrochloride
KEGG drug D01951

## Properties
Formula: C11H12N4O2. HCl
Exact mass: 268.0727
Mol weight: 268.70

## Efficacy
Vasodilator

## Class
Cardiovascular agent
DG02046  Hydrazinophthalazine derivative

## Classification
Drug groups > Cardiovascular agent > DG02046  Hydrazinophthalazine derivative > DG01944  Todralazine

## Comment
Chemical structure group: DG01944

## Cross-references
CAS: 3778-76-5
PubChem: 7849013
LigandBox: D01951
J-GLOBAL: J243.905K
